Left side:
- (5Z,8Z,11Z,14Z)-eicosatetraenoate [arachidonate]: CHEBI:32395; formula C20H31O2, charge -1; SMILES CCCCC/C=C\C/C=C\C/C=C\C/C=C\CCCC(=O)[O-]
- reduced [NADPH--hemoprotein reductase]: GENERIC:11964; reactive part FMNH2 (CHEBI:57618)
- O2 [dioxygen]: CHEBI:15379; formula O2, charge 0; SMILES O=O
Right side:
- 14,15-epoxy-(5Z,8Z,11Z)-eicosatrienoate [14,15-EET(1−)]: CHEBI:84024; formula C20H31O3, charge -1; SMILES CCCCCC1OC1C/C=C\C/C=C\C/C=C\CCCC(=O)[O-]
- oxidized [NADPH--hemoprotein reductase]: GENERIC:11965; reactive part FMN (CHEBI:58210)
- H2O [water]: CHEBI:15377; formula H2O, charge 0; SMILES O
- H(+) [hydron]: CHEBI:15378; formula H, charge 1; SMILES [H+]
Reaction SMILES (left to right): CCCCC/C=C\C/C=C\C/C=C\C/C=C\CCCC(=O)[O-].CC1=C(C)C=C2C(=C1)NC1=C(NC(=O)NC1=O)N2C[C@H](O)[C@H](O)[C@H](O)COP(=O)([O-])[O-].O=O>>CCCCCC1OC1C/C=C\C/C=C\C/C=C\CCCC(=O)[O-].CC1=C(C)C=C2C(=C1)/N=C1/C(=O)[N-]C(=O)N=C1N2C[C@H](O)[C@H](O)[C@H](O)COP(=O)([O-])[O-].[H]O[H].[H+]
Status: approved, chemically balanced.

Enzymes curated in Swiss-Prot (4 proteins, 2 organisms):
- Homo sapiens (Human): CYP2C9, Cytochrome P450 2C9 (P11712; physiological direction left-to-right; experimental; PMID:9866708)
- Mus musculus (Mouse): Cyp2c23, Cytochrome P450 2C44 (E9Q5K4; physiological direction left-to-right; experimental; PMID:15084647); Cyp2c39, Cytochrome P450 2C39 (P56656; physiological direction left-to-right; experimental; PMID:9721182); Cyp2c29, Cytochrome P450 2C29 (Q64458; physiological direction left-to-right; experimental; PMID:9721182)

Literature: PMID:9866708, PMID:15084647, PMID:9721182

These participants make up RHEA:51472: (5Z,8Z,11Z,14Z)-eicosatetraenoate + reduced [NADPH--hemoprotein reductase] + O2 = 14,15-epoxy-(5Z,8Z,11Z)-eicosatrienoate + oxidized [NADPH--hemoprotein reductase] + H2O + H(+)
Gene Ontology function: GO:0008404 arachidonate 14,15-epoxygenase activity
General form of 2 reaction(s):
- (5Z,8Z,11Z,14Z)-eicosatetraenoate + reduced [NADPH--hemoprotein reductase] + O2 = (14S,15R)-epoxy-(5Z,8Z,11Z)-eicosatrienoate + oxidized [NADPH--hemoprotein reductase] + H2O + H(+) (RHEA:49856)
- (5Z,8Z,11Z,14Z)-eicosatetraenoate + reduced [NADPH--hemoprotein reductase] + O2 = (14R,15S)-epoxy-(5Z,8Z,11Z)-eicosatrienoate + oxidized [NADPH--hemoprotein reductase] + H2O + H(+) (RHEA:49860)
